A biosynthetic gene cluster
Organism: Longimycelium tulufanense CGMCC 4.5737 (DSM 46696) (NCBI taxon 907463)
Biosynthetic class: ribosomal, RiPP (RiPP type Lasso peptide)
Locus: BMMK00000000.1, positions 1-24093. Evidence linking the locus to the compound: Correlation of genomic and metabolomic data [doi:10.1039/D3SC02380J]
Annotation: completeness complete, quality low, entry retired (validation failed).

lasso peptide

References: doi:10.1039/D3SC02380J, doi:10.1039/d3sc02380j

This cluster makes longipeptin A, longipeptin B, longipeptin C (MIBiG BGC0002920).

Compounds
- longipeptin A: C76H96N22O22S, 1700.0000 Da; class Macrocyclic; moieties unprecedented RiPP modification catalyzed by a co-occurring new Met S-methyltransferase; SMILES O=C(CN1)NC(CC2=CN3C4=C2C=C(O)C=C4)C(NC(CC5=CNC6=C5C=C3C=C6)C(NCC(NC(C(NC(C(NC(CC7=CNC8=C7C=CC=C8)C(NC(CC1=O)C(NCC(N9C(C(NC(CO)C(NCC(NC(CCS(C)C)C(NC(CCCNC(N)=N)C(NC(C(O)=O)CC(O)=O)=O)=O)=O)=O)=O)CCC9)=O)=O)=O)=O)CC(N)=O)=O)C)=O)=O)=O; structure evidence: NMR [doi:10.1039/d3sc02380j]
- longipeptin B: class Macrocyclic; structure evidence: Mass spectrometry [doi:10.1039/d3sc02380j]
- longipeptin C: class Macrocyclic; structure evidence: Mass spectrometry [doi:10.1039/d3sc02380j]